col15a1a (ZFIN:ZDB-GENE-080918-1)
GO-CAM causal activity model. Organism: Danio rerio.

Annotated activities:
- col15a1a acts causally upstream of or within notochord cell differentiation [PMID 18281032]
- col15a1a acts causally upstream of or within skeletal muscle tissue development [PMID 18281032]